MNXR200761: reaction in the MetaNetX namespace

Reaction: 2 H(+) + pyridinestrone carboxylate + 2 H2O = NH4(+) + 4-hydroxyestrone + O2
Mass and charge balanced.

The same reaction in each source database:
- Rhea 57684: 4-hydroxyestrone + NH4(+) + O2 = pyridinestrone carboxylate + 2 H2O + 2 H(+)
